Ppard, peroxisome proliferator activator receptor delta (Mus musculus)
============================================================

Lipid-related gene in the LIPID MAPS Proteome Database (LMP000867). Gene ID 19015. UniProt P35396.

Synonyms: NUC-1; NUC1; Nr1c2; PPAR-beta; PPAR-delta; PPAR[b]; PPARdelta; Pparb; Pparb/d
Map Location: 17 A3.3 17 14.64 cM
Function: Ligand-activated transcription factor. Receptor that binds peroxisome proliferators such as hypolipidemic drugs and fatty acids. Has a preference for poly-unsaturated fatty acids, such as gamma-linoleic acid and eicosapentanoic acid. Once activated by a ligand, the receptor binds to promoter elements of target genes. Regulates the peroxisomal beta-oxidation pathway of fatty acids. Functions as transcription activator for the acyl-CoA oxidase gene. Decreases expression of NPC1L1 once activated by a ligand (By similarity). {ECO:0000250}.
Similarity: Belongs to the nuclear hormone receptor family. NR1 subfamily. {ECO:0000305}.
Similarity: Contains 1 nuclear receptor DNA-binding domain. {ECO:0000255 PROSITE-ProRule:PRU00407}.
Subcellular Location: Nucleus.
Subunit: Heterodimer with the retinoid X receptor.
Tissue Specificity: Heart, adrenal and intestine.
KEGG pathways: Acute myeloid leukemia
GO function: DNA binding (IDA); drug binding (ISS); enzyme activator activity (TAS); ligand-activated sequence-specific DNA binding RNA polymerase II transcription factor activity (ISS); linoleic acid binding (ISS); lipid binding (ISS); prostacyclin receptor activity (TAS); protein heterodimerization activity (TAS); retinoid X receptor binding (TAS); sequence-specific DNA binding (IEA); steroid hormone receptor activity (IEA); transcription coactivator activity (IEA); zinc ion binding (IEA)
GO process: adipose tissue development (IMP); anagen (IMP); apoptotic signaling pathway (IEA); axon ensheathment (IMP); cell differentiation (IDA); cell proliferation (IMP); cell-substrate adhesion (IMP); cellular process (TAS); cellular response to hypoxia (IGI); decidualization (IEA); embryo implantation (TAS); epidermis development (TAS); fatty acid beta-oxidation (IEP); fatty acid transport (IEP); G-protein coupled receptor signaling pathway (TAS); heart development (IEA); intracellular receptor signaling pathway (ISS); keratinocyte migration (IMP); keratinocyte proliferation (IMP); lipid metabolic process (IMP); mRNA transcription (IEA); negative regulation of apoptotic process (IEA); negative regulation of cell growth (IEA); negative regulation of collagen biosynthetic process (IEA); negative regulation of epithelial cell proliferation (IGI); negative regulation of inflammatory response (IEA); negative regulation of smooth muscle cell migration (IEA); negative regulation of smooth muscle cell proliferation (IEA); negative regulation of transcription from RNA polymerase II promoter (IDA); phospholipid biosynthetic process (IEA); placenta development (IMP); positive regulation of catalytic activity (TAS); positive regulation of cell proliferation (IMP); positive regulation of epidermis development (IEA); positive regulation of insulin secretion (IEA); positive regulation of phosphatidylinositol 3-kinase signaling (IDA); positive regulation of transcription, DNA-templated (ISS); positive regulation of vasodilation (IEA); proteoglycan metabolic process (IEA); regulation of cell proliferation (IGI); regulation of fat cell differentiation (IMP); regulation of insulin secretion (NAS); response to activity (IEA); response to glucose (IEA); response to vitamin A (IEA); vitamin A metabolic process (IEA); wound healing (IMP)
GO component: nucleus (IEA)
Domains: Nuclear hormone receptor, ligand-binding; Nuclear hormone receptor, ligand-binding, core; Peroxisome proliferator-activated receptor; Peroxisome proliferator-activated receptor, beta; Steroid hormone receptor; Zinc finger, NHR/GATA-type; Zinc finger, nuclear hormone receptor-type